Organism: Homo sapiens

Regulation collected from pathway and interaction resources:
1. MAP3K14 (Mitogen-activated protein kinase kinase kinase 14) acts on [this gene product] [PhosphoPoint, SPIKE; PMID 14743216, 17145710]
2. Signalling regulators without a cited paper, each activates [this gene product]: EIF1, EIF1AX, EIF2S2, EIF5, EIF5B, EIF6, RPS6KB1 [Wang]
3. FOXP3 (Forkhead box protein P3) regulates transcription of [this gene product] [HTRIdb; PMID 20554955]
4. STAT1 (Signal transducer and activator of transcription 1-alpha/beta) represses transcription of [this gene product] [ORegAnno, PAZAR, DoRothEA confidence A; PMID 22951020]
5. Binding partners, no direction known: RPL19 [HINT, Wang; PMID 33961781, 35271311]; RPS12 [HINT, Wang; PMID 28723557]; RPS16 [HINT, Wang; PMID 33961781, 35271311]; RPS27A [HINT, Wang; PMID 28723557]; RPS4X [HINT, Wang; PMID 23636399, 25901680, 26155016, 27665925, 28723557, 28732596, 29143818, 29401259, 29875412, 31080011, 31160784, 32268098, 32680882, 32687489, 32744497, 32883864, 32908316, 32995777, 33009412, 33208940, 33289941, 33908345, 34516797, 35489072, 35732735, 36259929, 36302773, 36321656, 36951107, 37020024, 37733586, 37802027, 37992713, 38227611, 38287194, 38641729]; RPS4Y1 [HINT, Wang; PMID 25957688, 31160784]; RPS6 [HINT, Wang; PMID 23636399, 25901680, 25957688, 26155016, 27665925, 28723557, 28732596, 29143818, 29401259, 29875412, 31080011, 31160784, 32268098, 32680882, 32687489, 32744497, 32883864, 32908316, 32995777, 33009412, 33208940, 33289941, 33908345, 33961781, 34516797, 35489072, 35732735, 36259929, 36302773, 36321656, 36951107, 37020024, 37733586, 37802027, 37992713, 38227611, 38287194, 38641729]; RPS9 [HINT, Wang; PMID 23636399, 25901680, 25957688, 26155016, 27665925, 28723557, 28732596, 29143818, 29401259, 29875412, 31080011, 31160784, 32268098, 32680882, 32687489, 32744497, 32883864, 32908316, 32995777, 33009412, 33208940, 33289941, 33908345, 33961781, 34516797, 35489072, 35732735, 36259929, 36321656, 36951107, 37020024, 37733586, 37802027, 37992713, 38227611, 38287194, 38641729]

Intercellular roles and location: intracellular

Target: RPS24
Identifier: P62847
Protein name: Small ribosomal subunit protein eS24